RHEA:41187: 1-hexadecanoyl-2-(5Z,8Z,11Z,14Z-eicosatetraenoyl)-sn-glycero-3-phospho-L-serine + H2O = 2-(5Z,8Z,11Z,14Z)-eicosatetraenoyl-sn-glycero-3-phospho-L-serine + hexadecanoate + H(+)

Participants:
- 1-hexadecanoyl-2-(5Z,8Z,11Z,14Z-eicosatetraenoyl)-sn-glycero-3-phospho-L-serine [1-palmitoyl-2-arachidonoyl-sn-glycero3-phosphoserine(1−)]: CHEBI:75032; formula C42H73NO10P, charge -1; SMILES CCCCC/C=C\C/C=C\C/C=C\C/C=C\CCCC(=O)O[C@H](COC(=O)CCCCCCCCCCCCCCC)COP(=O)([O-])OC[C@H]([NH3+])C(=O)[O-]
- H2O [water]: CHEBI:15377; formula H2O, charge 0; SMILES O
- 2-(5Z,8Z,11Z,14Z)-eicosatetraenoyl-sn-glycero-3-phospho-L-serine [2-arachidonoyl-sn-glycero-3-phospho-L-serine(1−)]: CHEBI:77830; formula C26H43NO9P, charge -1; SMILES CCCCC/C=C\C/C=C\C/C=C\C/C=C\CCCC(=O)O[C@H](CO)COP(=O)([O-])OC[C@H]([NH3+])C(=O)[O-]
- hexadecanoate: CHEBI:7896; formula C16H31O2, charge -1; SMILES CCCCCCCCCCCCCCCC(=O)[O-]
- H(+) [hydron]: CHEBI:15378; formula H, charge 1; SMILES [H+]
Reaction SMILES (left to right): CCCCC/C=C\C/C=C\C/C=C\C/C=C\CCCC(=O)O[C@H](COC(=O)CCCCCCCCCCCCCCC)COP(=O)([O-])OC[C@H]([NH3+])C(=O)[O-].[H]O[H]>>CCCCC/C=C\C/C=C\C/C=C\C/C=C\CCCC(=O)O[C@H](CO)COP(=O)([O-])OC[C@H]([NH3+])C(=O)[O-].CCCCCCCCCCCCCCCC(=O)[O-].[H+]
Status: approved, chemically balanced.

Enzymes curated in Swiss-Prot (6 proteins, 6 organisms):
- Rattus norvegicus (Rat): Pla1a, Phospholipase A1 member A (P97535; physiological direction left-to-right; experimental; PMID:8999922)
- Bos taurus (Bovine): PLA1A, Phospholipase A1 member A (Q5E9H0; physiological direction left-to-right; by similarity)
- Danio rerio (Zebrafish) (Brachydanio rerio): pla1a, Phospholipase A1 member A (Q6NYZ4; physiological direction left-to-right; by similarity)
- Homo sapiens (Human): PLA1A, Phospholipase A1 member A (Q53H76; physiological direction left-to-right; by similarity)
- Mus musculus (Mouse): Pla1a, Phospholipase A1 member A (Q8VI78; physiological direction left-to-right; by similarity)
- Pongo abelii (Sumatran orangutan) (Pongo pygmaeus abelii): PLA1A, Phospholipase A1 member A (Q5RBQ5; physiological direction left-to-right; by similarity)

Literature: PMID:8999922
